CHST15 (Homo sapiens): relations recorded in Comparative Toxicogenomics Database
Pathway Commons computed the links between genes from records about chemicals. Many just mean that two genes share a chemical or a treatment in the cited papers.

CHST15 has its expression controlled by NOG [PMID 27188386]; TGFB1 [PMID 30165855].
CHST15 is affected by (-)-epigallocatechin 3-gallate [PMID 22079256]; 17beta-estradiol [PMID 20660070, 30165855]; 2,3,7,8-tetrachlorodibenzodioxine [PMID 20106945, 21354282, 21632981, 26238291]; CGP 52608 [PMID 28238834]; S-(1,2-dichlorovinyl)-L-cysteine [PMID 35811015]; all-trans-retinoic acid [PMID 18052213, 21934132, 23724009, 33167477]; ampicillin [PMID 21632981]; arsenite(3-) [PMID 23974009]; belinostat [PMID 27188386]; benzo[a]pyrene [PMID 19770486, 20106945, 21569818, 21632981, 22316170, 26238291 and 2 more]; benzo[a]pyrene diol epoxide I [PMID 19150397, 20382639, 26238291]; bis(2-chloroethyl) sulfide [PMID 12884408]; bis(2-ethylhexyl) phthalate [PMID 28412506]; bisphenol A [PMID 30903817, 31601247]; butan-1-ol [PMID 29432896]; carbamazepine [PMID 25979313]; copper(II) sulfate [PMID 19549813]; cyclosporin A [PMID 25562108]; dorsomorphin [PMID 27188386]; doxorubicin [PMID 29803840]; entinostat [PMID 26272509, 27188386]; ethanol [PMID 29432896]; formaldehyde [PMID 20655997, 23649840]; fulvestrant [PMID 31601247]; hydrogen peroxide [PMID 23410634].
CHST15 is affected by leflunomide [PMID 28988120]; lipopolysaccharide [PMID 35811015]; menadione [PMID 23410634]; methotrexate [PMID 24449571]; nickel atom [PMID 23195993]; nickel sulfate [PMID 22714537]; ozone [PMID 26035830]; panobinostat [PMID 26272509, 27188386]; phenylmercury acetate [PMID 26272509, 27188386]; potassium chromate [PMID 22079256]; progesterone [PMID 20660070]; quercetin [PMID 21632981]; quinolin-8-ol [PMID 21632981]; sulforaphane [PMID 31838189]; tert-butyl hydroperoxide [PMID 23410634]; thapsigargin [PMID 22378314]; trichostatin A [PMID 24935251, 26272509, 27188386]; triclosan [PMID 30510588]; urethane [PMID 28818685]; valproic acid [PMID 19101580, 23179753, 24383497, 24935251, 25979313, 26272509 and 2 more]; vorinostat [PMID 27188386].
CHST15 is in a complex with RORA.